Reaction: CTP (MNXM1103718) + 1,2-di-(9Z-octadecenoyl)-sn-glycero-3-phosphate (MNXM737147) = diphosphate (MNXM11) + CDP-1,2-dioctadecenoylglycerol (MNXM497044)
Not balanced or not checked.
Compounds:
- CTP (MNXM1103718; chebi:37563), C9H12N3O14P3, charge -4, SMILES NC1=NC(=O)N([C@@H]2O[C@H](COP(=O)([O-])OP(=O)([O-])OP(=O)([O-])[O-])[C@@H](O)[C@H]2O)C=C1
- 1,2-di-(9Z-octadecenoyl)-sn-glycero-3-phosphate (MNXM737147; chebi:74546), C39H71O8P, charge -2, SMILES CCCCCCCC/C=C\CCCCCCCC(=O)OC[C@H](COP(=O)([O-])[O-])OC(=O)CCCCCCC/C=C\CCCCCCCC
- diphosphate (MNXM11; chebi:33019), HO7P2, charge -3, SMILES [H]OP(=O)([O-])OP(=O)([O-])[O-]
- CDP-1,2-dioctadecenoylglycerol (MNXM497044; seedM:cpd29077)

The same reaction in each source database:
- ModelSEED: CTP + 1,2-(9Z-octadecenoyl)-sn-glycero-3-phosphate = PPi + CDP-1,2-dioctadecenoylglycerol

Names: RXNQT-4387.d; phosphatidate cytidylyltransferase
EC numbers: 2.7.7.41 (phosphatidate cytidylyltransferase)
Source identifiers: ModelSEED rxn27746
MetaNetX MNXR178121
